Enzyme: protein-Npi-phosphohistidine---cellobiose phosphotransferase
EC 2.7.1.205
Class: Transferases > Transferring phosphorus-containing groups > Phosphotransferases with an alcohol group as acceptor
Systematic name: protein-Npi-phospho-L-histidine:cellobiose Npi-phosphotransferase
Also called: celB (gene name); cellobiose PTS permease; EIICel; Enzyme IICel

## Reaction
  [protein]-Npi-phospho-L-histidine + cellobiose[side 1] = [protein]-L-histidine + 6-phospho-beta-D-glucosyl-(1->4)-D-glucose[side 2]

## Reactions in KEGG
  Protein N(pi)-phospho-L-histidine + Cellobiose <=> Protein histidine + 6-Phospho-beta-D-glucosyl-(1,4)-D-glucose (R11172)

## Substrates
  [protein]-Npi-phospho-L-histidine; cellobiose[side 1]

## Products
  [protein]-L-histidine; 6-phospho-beta-D-glucosyl-(1->4)-D-glucose[side 2]

## Pathways
  Starch and sucrose metabolism (map00500)

## Comment
  This enzyme is a component (known as enzyme II) of a phosphoenolpyruvate (PEP)-dependent, sugar transporting phosphotransferase system (PTS). The system, which is found only in prokaryotes, simultaneously transports its substrate from the periplasm or extracellular space into the cytoplasm and phosphorylates it. The phosphate donor, which is shared among the different systems, is a phospho-carrier protein of low molecular mass that has been phosphorylated by EC 2.7.3.9 (phosphoenolpyruvate---protein phosphotransferase). Enzyme II, on the other hand, is specific for a particular substrate, although in some cases alternative substrates can be transported with lower efficiency. The reaction involves a successive transfer of the phosphate group to several amino acids within the enzyme before the final transfer to the substrate.

## Orthologs
  cellobiose PTS system EIIB component (celA, chbB, K02760): E. coli chbB
  cellobiose PTS system EIIA component (celC, chbA, K02759): E. coli chbA

## History
  EC 2.7.1.205 created 1972 as EC 2.7.1.69, part transferred 2016 to EC 2.7.1.205

## References
  Lai X and Ingram LO. Cloning and sequencing of a cellobiose phosphotransferase system operon from Bacillus stearothermophilus XL-65-6 and functional expression in Escherichia coli. J Bacteriol 175:6441-50 (1993) PMID:8407820
  Lai X et al. Cloning of cellobiose phosphoenolpyruvate-dependent phosphotransferase genes: functional expression in recombinant Escherichia coli and identification of a putative binding region for disaccharides. Appl Environ Microbiol 63:355-63 (1997) PMID:9023916
  Stoll R and Goebel W. The major PEP-phosphotransferase systems (PTSs) for glucose, mannose and cellobiose of Listeria monocytogenes, and their significance for extra- and intracellular growth. Microbiology 156:1069-83 (2010) PMID:20056707
  Wu MC et al. Cellobiose-specific phosphotransferase system of Klebsiella pneumoniae and its importance in biofilm formation and virulence. Infect Immun 80:2464-72 (2012) PMID:22566508
